RPS21 (ribosomal protein S21)
Signalling relations curated in SPIKE. Organism: Homo sapiens.

- Member of: 40S ribosomal complex (complex); Ribosomal proteins (family)
- Interacts with: VCL (IP) [PMID 16189514]; EPB41 (Y2H) [PMID 17145710]; RPSA (IP) [PMID 16169070]; HLA-B (Y2H) [PMID 17145710]